Organism: Homo sapiens
Type: enzyme
EC: 3.1.3.48
Location: Membrane; Single-pass type I membrane protein
General function: Involved in phosphatase activity
Domains: Y_phosphatase (PF00102)

## Reactions
Protein tyrosine phosphate + Water = protein tyrosine + Phosphate (experimental data)

## Associated metabolites
Phosphate; Water

## Gene Ontology
Biological process: insulin receptor signaling pathway; axon guidance; protein phosphorylation
Cellular component: integral to plasma membrane
Function: hydrolase activity, acting on ester bonds; protein tyrosine phosphatase activity; phosphoprotein phosphatase activity; catalytic activity; hydrolase activity; phosphatase activity; phosphoric ester hydrolase activity
Molecular function: transmembrane receptor protein tyrosine phosphatase activity
Process: metabolic process; protein amino acid phosphorylation; cellular metabolic process; phosphorylation; phosphorus metabolic process; phosphate metabolic process; dephosphorylation; protein amino acid dephosphorylation

## References
PMID 14702039, PMID 15489334, PMID 15592455, PMID 19690332, PMID 19369195, PMID 17081983, PMID 11780052, PMID 18083107, PMID 17974005, PMID 15951569, PMID 19534553, PMID 17389395, PMID 2166945, PMID 2169617, PMID 2170109, PMID 2175890, PMID 2172030

Protein: Receptor-type tyrosine-protein phosphatase alpha (gene PTPRA, UniProt P18433, HMDBP02719, locus 20p13); also called Protein-tyrosine phosphatase alpha, R-PTP-alpha